NAD-dependent malic enzyme 1 (NAD-dependent malic enzyme 1, mitochondrial, NAD-ME1, UniProt Q9SIU0)

Organism: Arabidopsis thaliana
Cofactors: Mg2+
EC: 1.1.1.39

Reactions catalysed:
Malate  + NAD => pyruvate + Carbon dioxide + NADH + Hydrogen Ion

Function:
Involved in the regulation of sugars and amino acids metabolisms during the night period.